tribromodiphenyl ether 28
Ursus maritimus, Comparative Toxicogenomics Database, MeSH C533760

Tribromodiphenyl ether 28 results in increased activity of protein:
- PPARG (PMID 27602593)
